Cation channel sperm-associated protein 2 (gene CATSPER2, UniProt Q96P56, HMDBP07638, locus 15q15.3); also called CatSper2

Organism: Homo sapiens
Location: Multi-pass membrane protein; Cell projection; cilium; flagellum membrane
General function: Involved in ion channel activity
Specific function: Voltage-gated calcium channel that plays a central role in sperm cell hyperactivation. Controls calcium entry to mediate the hyperactivated motility, a step needed for sperm motility which is essential late in the preparation of sperm for fertilization. Activated by intracellular alkalinization
Domains: Ion_trans (PF00520)

Associated metabolites:
Calcium

Gene Ontology:
Component: cell part; membrane
Function: transporter activity; ion channel activity; transmembrane transporter activity; substrate-specific transmembrane transporter activity; ion transmembrane transporter activity
Process: transmembrane transport; ion transport; transport; establishment of localization

References:
PMID 15489334, PMID 16740636, PMID 17347248, PMID 11675491, PMID 12825070, PMID 17098888